# hsa-miR-500a-3p

Organism: Homo sapiens
Source: DIANA-TarBase

Experimentally supported targets (120):
- ACAP2 (ArfGAP with coiled-coil, ankyrin repeat and PH domains 2)
- AMOTL1 (angiomotin like 1)
- ANKRD10 (ankyrin repeat domain 10)
- ANKRD52 (ankyrin repeat domain 52)
- ANP32E (acidic nuclear phosphoprotein 32 family member E)
- APBB1IP (amyloid beta precursor protein binding family B member 1 interacting protein)
- ATF7IP2 (activating transcription factor 7 interacting protein 2)
- ATG9A (autophagy related 9A)
- ATP7B (ATPase copper transporting beta)
- BIRC6 (baculoviral IAP repeat containing 6)
- BTBD7 (BTB domain containing 7)
- CALU (calumenin)
- CBX7 (chromobox 7)
- CKAP4 (cytoskeleton associated protein 4)
- CLIC4 (CLIC family member 4)
- COL6A2 (collagen type VI alpha 2 chain)
- CPEB2 (cytoplasmic polyadenylation element binding protein 2)
- CRCP (CGRP receptor component)
- CSDE1 (cold shock domain containing E1)
- CSK (C-terminal Src kinase)
- DAPP1 (dual adaptor of phosphotyrosine and 3-phosphoinositides 1)
- DCP1A (decapping mRNA 1A)
- DDX5 (DEAD-box helicase 5)
- DHX35 (DEAH-box helicase 35)
- DSP (desmoplakin)
- EAF1 (ELL associated factor 1)
- ECD (ecdysoneless cell cycle regulator)
- EIF4A1 (eukaryotic translation initiation factor 4A1)
- FERMT2 (FERM domain containing kindlin 2)
- FLNA (filamin A)
- FLOT1 (flotillin 1)
- G6PD (glucose-6-phosphate dehydrogenase)
- GBF1 (golgi brefeldin A resistant guanine nucleotide exchange factor 1)
- GNAQ (G protein subunit alpha q)
- GSK3B (glycogen synthase kinase 3 beta)
- HDGF (heparin binding growth factor)
- HIPK1 (homeodomain interacting protein kinase 1)
- HS6ST3 (heparan sulfate 6-O-sulfotransferase 3)
- IL17RA (interleukin 17 receptor A)
- ITGB1 (integrin subunit beta 1)
- KCNJ3 (potassium inwardly rectifying channel subfamily J member 3)
- KCTD9 (potassium channel tetramerization domain containing 9)
- KIF21A (kinesin family member 21A)
- LAMP2 (lysosome associated membrane protein 2)
- LDHB (lactate dehydrogenase B)
- LIMA1 (LIM domain and actin binding 1)
- LMAN1 (lectin, mannose binding 1)
- LPIN2 (lipin 2)
- LRP1 (LDL receptor related protein 1)
- MAGED1 (MAGE family member D1)
- MARS1 (methionyl-tRNA synthetase 1)
- MATCAP2 (microtubule associated tyrosine carboxypeptidase 2)
- MIA3 (MIA SH3 domain ER export factor 3)
- NAA25 (N-alpha-acetyltransferase 25, NatB auxiliary subunit)
- NCBP3 (nuclear cap binding subunit 3)
- NCF2 (neutrophil cytosolic factor 2)
- NCOA3 (nuclear receptor coactivator 3)
- NDUFV2 (NADH:ubiquinone oxidoreductase core subunit V2)
- NFXL1 (nuclear transcription factor, X-box binding like 1)
- NHP2 (NHP2 ribonucleoprotein)
- NUP210 (nucleoporin 210)
- PARD6B (par-6 family cell polarity regulator beta)
- PARP1 (poly(ADP-ribose) polymerase 1)
- PCBP1 (poly(rC) binding protein 1)
- PDXDC1 (pyridoxal dependent decarboxylase domain containing 1)
- PEG10 (paternally expressed 10)
- PPIF (peptidylprolyl isomerase F)
- PRKCE (protein kinase C epsilon)
- PRX (periaxin)
- PTGS2 (prostaglandin-endoperoxide synthase 2)
- RAB11A (RAB11A, member RAS oncogene family)
- RAB18 (RAB18, member RAS oncogene family)
- RAN (RAN, member RAS oncogene family)
- RBM12B (RNA binding motif protein 12B)
- RCC2 (regulator of chromosome condensation 2)
- RCOR1 (REST corepressor 1)
- RIMS4 (regulating synaptic membrane exocytosis 4)
- RNF213 (ring finger protein 213)
- RPL15 (ribosomal protein L15)
- RRP1B (ribosomal RNA processing 1B)
- SAMD9L (sterile alpha motif domain containing 9 like)
- SATB1 (SATB homeobox 1)
- SCRIB (scribble planar cell polarity protein)
- SGPL1 (sphingosine-1-phosphate lyase 1)
- SKIC3 (SKI3 subunit of superkiller complex)
- SLC43A3 (solute carrier family 43 member 3)
- SLC44A1 (solute carrier family 44 member 1)
- SLC9A6 (solute carrier family 9 member A6)
- SMAD2 (SMAD family member 2)
- SMARCAD1 (SNF2 related chromatin remodeling ATPase with DExD box 1)
- SNRPE (small nuclear ribonucleoprotein polypeptide E)
- SNX3 (sorting nexin 3)
- SOD2 (superoxide dismutase 2)
- STIM1 (stromal interaction molecule 1)
- STIP1 (stress induced phosphoprotein 1)
- STRAP (serine/threonine kinase receptor associated protein)
- TARDBP (TAR DNA binding protein)
- TDP2 (tyrosyl-DNA phosphodiesterase 2)
- TET3 (tet methylcytosine dioxygenase 3)
- TGFBR2 (transforming growth factor beta receptor 2)
- THRA (thyroid hormone receptor alpha)
- TM9SF4 (transmembrane 9 superfamily member 4)
- TMEM165 (transmembrane protein 165)
- TMEM47 (transmembrane protein 47)
- TNFSF14 (TNF superfamily member 14)
- TNIP2 (TNFAIP3 interacting protein 2)
- TNPO1 (transportin 1)
- TNRC6B (trinucleotide repeat containing adaptor 6B)
- TXNRD1 (thioredoxin reductase 1)
- USP9X (ubiquitin specific peptidase 9 X-linked)
- VPS13D (vacuolar protein sorting 13 homolog D)
- VTA1 (vesicle trafficking 1)
- WDR26 (WD repeat domain 26)
- WDR74 (WD repeat domain 74)
- XIAP (X-linked inhibitor of apoptosis)
- XRCC6 (X-ray repair cross complementing 6)
- YME1L1 (YME1 like 1 ATPase)
- YWHAZ (tyrosine 3-monooxygenase/tryptophan 5-monooxygenase activation protein zeta)
- ZFHX4 (zinc finger homeobox 4)
- ZFP91 (ZFP91 zinc finger protein, atypical E3 ubiquitin ligase)
